YES1
Organism: Homo sapiens
Modification: phosphorylation
Protein name: Tyrosine-protein kinase Yes

Substrates and sites (the sources may list a subunit or partner of the modifying enzyme):
1. ALOX5: Tyr43 [PhosphoSite]; Tyr54 [PhosphoSite]; Tyr446 [PhosphoSite]
2. ANXA2: Tyr24 [PhosphoSite, REACH, SIGNOR, Sparser; PMID 33941853]
3. CBL: Tyr700 [HPRD, KEA, PhosphoSite, phosphoELM; PMID 10829062, 11239464, 11994282, 11997497, 12522270, 9102067, 9525940, 9890970]; Tyr731 [HPRD, KEA, PhosphoNetworks, PhosphoSite, phosphoELM; PMID 10092522, 10799548, 10934191, 11239464, 11994282, 12604776, 9525940, 9890970]; Tyr774 [HPRD, KEA, PhosphoSite, phosphoELM; PMID 9525940]
4. CD46: Tyr324 [HPRD, KEA; PMID 11901164]; Tyr338 [HPRD, KEA; PMID 11901164]; Tyr339 [HPRD, KEA; PMID 11901164]; Tyr353 [HPRD, KEA; PMID 11901164]; Tyr354 [KEA; PMID 11901164]; Tyr368 [HPRD, KEA; PMID 11901164]
5. CDC37: Tyr4 [PhosphoSite, REACH; PMID 28784328]; Tyr298 [PhosphoSite, REACH; PMID 28784328]
6. CDK4: Tyr17 [KEA, PhosphoSite, SIGNOR; PMID 18479465]
7. CDKN1B: Tyr74 [HPRD, KEA, PhosphoSite, phosphoELM; PMID 17254967]; Tyr88 [HPRD, KEA, PhosphoSite, phosphoELM; PMID 17254967]; Tyr89 [PhosphoSite, phosphoELM]
8. DPYSL2: Tyr479 [PhosphoSite]
9. ERBB2: Tyr877 [PhosphoSite]
10. ETS1: Tyr283 [PhosphoSite, REACH; PMID 28474232]
11. GLO1: Tyr136 [SIGNOR; PMID 34838714]
12. NFE2L2: Tyr576 [PhosphoSite]
13. NPHS1: Tyr1193 [PhosphoSite]
14. PTK2: Tyr861 [PhosphoSite, REACH; PMID 25868388]; Tyr925 [PhosphoSite, REACH; PMID 25868388]
15. SOCS1: Tyr80 [PhosphoSite, SIGNOR; PMID 31101761]
16. WBP2: Tyr192 [PhosphoSite, SIGNOR; PMID 21642474]; Tyr231 [PhosphoSite, SIGNOR; PMID 21642474]
17. WWTR1: Tyr305 [SIGNOR; PMID 35041461]
18. YAP1: Tyr391 [SIGNOR; PMID 35041461]; Tyr407 [REACH, SIGNOR, Sparser; PMID 23245941, 24954536, 29163769, 30250159, 32466572, 33467099, 35041461]
19. YES1: Tyr32 [KEA; PMID 9058199]; Tyr426 [HPRD, KEA, PhosphoSite, SIGNOR, phosphoELM; PMID 18669648, 18691976, 18707149, 19651622, 9794236, 16094384, 17192257]